# ATP:glycerone phosphotransferase
KEGG reaction R01011

[Equation]
ATP + Glycerone <=> ADP + Glycerone phosphate

[Compounds]
  ATP (C00002, C10H16N5O13P3)
  ADP (C00008, C10H15N5O10P2)
  Glycerone phosphate (C00111, C3H7O6P)
  Glycerone (C00184, C3H6O3)

[Substrate-product pairs]
  ATP / ADP (RC00002)
  Glycerone phosphate / Glycerone (RC00017)

[Pathways]
  Glycerolipid metabolism (map00561)
  Methane metabolism (map00680)
  Metabolic pathways (map01100)
  Biosynthesis of secondary metabolites (map01110)
  Microbial metabolism in diverse environments (map01120)
  Carbon metabolism (map01200)

[Modules]
  Formaldehyde assimilation, xylulose monophosphate pathway (M00344)

[Enzymes]
  glycerone kinase (EC 2.7.1.29)

[Orthologs]
  triose/dihydroxyacetone kinase / FAD-AMP lyase (cyclizing) (DAK, TKFC, K00863): human TKFC; budding yeast DAK2, DAK1; Arabidopsis AT1G48430
  glycerone kinase (dhaK, K28825)

[Cross-references]
  RHEA: 15776
